Mechanism of Metal Homeostasis in Plants: A New View on the Synergistic Regulation Pathway of Membrane Proteins, Lipids and Metal Ions
The Mechanism of Metal Homeostasis in Plants: A New View on the Synergistic Regulation Pathway of Membrane Proteins, Lipids and Metal Ions. Danxia Wu, et al. Membranes (Basel). 2021 Dec;11(12):984. PMC8706360, F3

Coordinated response regulation model of AQPs of different subgroups under HMS. The underlying regulatory mechanisms are simply explained, including transcription, translation, inhibition, degradation, endocytosis, and exocytosis. SIPs: subcellular localization in the plasma membrane and ER membrane []. PIPs: plasma membrane; prevent the influx of divalent metal ions into the cytoplasm, especially Cd and Mn []. TIPs: vacuolar membrane; plasma membrane; represents the TIPs: vacuolar membrane; plasma membrane; represents the detoxification of compartmentalized HMs []. NIPs: plasma membrane; specific recognition and transport of As, B, Se and other metals, such as Cd ions []. XIPs: plasma membrane; charged ions may not be transported []. TSPs: tryptophan-rich sensory proteins; E3: Rma1H1 (a RING membrane anchor E3 ubiquitin ligase).
